Target: PINK1
Organism: Homo sapiens
Identifier: Q9BXM7
Protein name: Serine/threonine-protein kinase PINK1, mitochondrial

Regulation collected from pathway and interaction resources:
PRKN (E3 ubiquitin-protein ligase parkin) activates PINK1 [BioGRID, DIP, HINT, InnateDB, IntAct, KEGG, Lit-BM-17, SPIKE; PMID 19966284, 20798600, 23319602, 24357652, 27528605, 32983119, 19167501, 19229105, 19358826, 19880420, 20966070, 22724072, 23933751, 25474007, 25591737, 26116755, 26162776, 27605430, 28945249, 33730565, 17052189, 23670163, 20049715, 20418918]
FOXO3 (Forkhead box protein O3) activates PINK1 [ACSN, SPIKE; PMID 10783894, 11094066, 11154281, 11994454, 15509806, 16288288, 17646672, 18644865, 20673124, 19276113]
PINK1 (Serine/threonine-protein kinase PINK1, mitochondrial) acts on PINK1 [BioGRID, HINT, HPRD, PhosphoSite, iPTMnet; PMID 14607334, 22724072, 30783609, 22910362, 24189060, 25527497, 27302064]
PRKAA2 (5'-AMP-activated protein kinase catalytic subunit alpha-2) acts on PINK1 [PhosphoSite, REACH, RLIMS-P; PMID 29284690, 30290272, 33343399]
MARK2 (Serine/threonine-protein kinase MARK2) activates PINK1 [Lit-BM-17, PhosphoSite, REACH, SIGNOR, iPTMnet; PMID 22238344, 29255601]
IMMT (MICOS complex subunit MIC60) activates PINK1 [SIGNOR; PMID 27153535]
PARL (Presenilin-associated rhomboid-like protein, mitochondrial) inhibits PINK1 [SIGNOR; PMID 22354088]
PMPCB (Mitochondrial-processing peptidase subunit beta) inhibits PINK1 [SIGNOR; PMID 22354088]
Signalling regulators without a cited paper, each activates PINK1: AMBRA1 [KEGG]
FOXO3 (Forkhead box protein O3) induces transcription of PINK1 [TFactS, TFe, DoRothEA confidence A; PMID 0, 19276113]
AR (Androgen receptor) regulates transcription of PINK1 [HTRIdb; PMID 20610535]
RELA (Transcription factor p65) induces transcription of PINK1 [ORegAnno, DoRothEA confidence D; PMID 25108683]
cbr3-as1 acts on PINK1 [ncRDeathDB; PMID 17362513]
Phosphorylation at Ser228 by PINK1 [PhosphoSite, RLIMS-P; PMID 22910362, 23580245, 23626584, 25527497, 27807026]; PRKAA2 [PhosphoSite]
Phosphorylation at Thr257 by PINK1 [PhosphoSite, RLIMS-P; PMID 22724072, 24660806, 24962176]
Phosphorylation at Ser284 by PRKAA2 [PhosphoSite]
Phosphorylation at Thr313 by MARK2 [PhosphoSite, REACH, SIGNOR; PMID 29255601, 22238344]
Phosphorylation at Ser402 by PINK1 [PhosphoSite, RLIMS-P; PMID 22910362, 25345844, 26740872, 27807026, 27911343, 28438176]
Phosphorylation at Ser495 by PRKAA2 [PhosphoSite, REACH, RLIMS-P; PMID 29284690, 30290272, 33343399]
Binding partners, no direction known: HSP90AB1 [HINT, Lit-BM-17; PMID 33961781, 18003639, 22939624]

Intercellular roles and location: intracellular, receptor, transmembrane
SIGNOR pathways: Parkinson